MCM3AP-AS1 (Homo sapiens): relations recorded in Comparative Toxicogenomics Database
This database curates links between chemicals and genes. Its gene-to-gene pairs are inferred by rule, often only because both genes are linked to the same chemical, so the cited papers may not show a direct effect.

MCM3AP-AS1 has its expression controlled by NOG [PMID 27188386].
MCM3AP-AS1 is affected by 17beta-estradiol [PMID 31614463]; Arsenic [PMID 25304211]; CGP 52608 [PMID 28238834]; Resveratrol [PMID 23557933]; aflatoxin B1 [PMID 27153756]; all-trans-retinoic acid [PMID 33167477]; aristolochic acid A [PMID 33212167]; benzo[a]pyrene [PMID 20106945]; carbamazepine [PMID 25979313]; disodium selenite [PMID 18175754]; dorsomorphin [PMID 27188386]; gold molecular entity [PMID 34973136]; methylmercury chloride [PMID 28001369]; paracetamol [PMID 26690555]; phenylmercury acetate [PMID 26272509, 27188386]; temozolomide [PMID 31758290]; trichostatin A [PMID 26272509, 27188386]; valproic acid [PMID 23179753, 25979313, 27188386, 29154799].
MCM3AP-AS1 is in a complex with RORA.